Enzyme: Deleted entry
EC 3.1.4.24
Class: Hydrolases > Acting on ester bonds > Phosphoric-diester hydrolases

Comment
- Deleted entry: endoribonuclease III

History
- EC 3.1.4.24 created 1972, deleted 1978
